Variant: FLCN mutation
KEGG variant 201163v1, Homo sapiens
Type: Loss of function
Gene: FLCN  folliculin isoform 1

Variations:
mutations; OmimVar: 607273

Networks:
mTOR signaling (nt06522)

Diseases:
Birt-Hogg-Dube syndrome (H00818)

References:
Napolitano G et al. A substrate-specific mTORC1 pathway underlies Birt-Hogg-Dube syndrome. Nature 585:597-602 (2020) doi:10.1038/s41586-020-2444-0
